NME1
Organism: Homo sapiens
Modification: phosphorylation
Protein name: Nucleoside diphosphate kinase A

Substrates and sites (the sources may list a subunit or partner of the modifying enzyme):
CNKSR1: Ser385 [HPRD, KEA; PMID 12105213]; Ser392 [HPRD, KEA; PMID 12105213]
KSR1: Ser406 [REACH, SIGNOR, Sparser; PMID 12105213, 12536071, 25748386]
NME1: Ser44 [HPRD, KEA, PhosphoSite, SIGNOR; PMID 8245015, 8810265]; Ser69 [HPRD, KEA, PhosphoSite, phosphoELM; PMID 8245015, 8810265]; His118 [PhosphoSite, SIGNOR; PMID 22869372]; Ser120 [HPRD, KEA, PhosphoSite, RLIMS-P, SIGNOR; PMID 19651622, 8810265, 20716420, 22869372]; Ser122 [HPRD, KEA, RLIMS-P, SIGNOR; PMID 19651622, 8810265, 22869372]; Ser125 [HPRD, KEA, SIGNOR; PMID 8810265]; His143 [PhosphoSite]; Ser145 [HPRD, KEA, PhosphoSite, phosphoELM; PMID 19651622, 8810265]; Ser147 [HPRD, KEA, PhosphoSite, phosphoELM; PMID 19651622, 8810265]; Ser150 [HPRD, KEA, PhosphoSite, phosphoELM; PMID 8810265]
PGAM1: His11 [PhosphoSite]